# GRIK3
Type: protein
Organism: Homo sapiens
Identifier: Q13003
Protein name: Glutamate receptor ionotropic, kainate 3

Targets:
1. GRIK3 up-regulates Excitatory_synaptic_transmission (phenotype) (indirect). PMID 24564659
2. GRIK3 up-regulates the quantity of D-serine (small molecule) by relocalization. PMID 12393813
3. GRIK3 up-regulates the quantity of calcium(2+) (small molecule) by relocalization. PMID 29953871